Type: synthetic organic

Targets:
CoV 3C-like (main) protease (inhibitor, inhibition; pKi 8.0; sars-cov-2; PMID 33655614)
CoV 3C-like (main) protease (inhibitor, inhibition; pIC50 8.1; sars-cov)
CoV 3C-like (main) protease (inhibitor, inhibition; pIC50 7.2; sars-cov-2; PMID 34271072)

Ligand: compound 17 [PMID: 33655614]